4 reactions in ModelSEED biochemistry, ordered through shared intermediates.

1. NAD+ phosphohydrolase (rxn00076): H2O + NAD => AMP + 2 H+ + Nicotinamide ribonucleotide. EC 3.6.1.22, 3.6.1.9; dG'0 -10.3 +/- 1.8 kcal/mol (dGPredictor)
2. Nicotinamide-D-ribonucleotide amidohydrolase (rxn01669): H2O + Nicotinamide ribonucleotide <=> NH3 + Nicotinate ribonucleotide. EC 3.5.1.42
3. ATP:nicotinamide-nucleotide adenylyltransferase (rxn02155): ATP + H+ + Nicotinate ribonucleotide <=> PPi + Deamido-NAD. EC 2.7.7.1, 2.7.7.18; dG'0 -2.1 +/- 1.8 kcal/mol (dGPredictor)
4. Deamido-NAD+:L-glutamine amido-ligase (AMP-forming) (rxn00190): H2O + ATP + L-Glutamine + Deamido-NAD <=> NAD + PPi + AMP + L-Glutamate + H+. EC 6.3.5.1; dG'0 -9.3 +/- 0.8 kcal/mol (eQuilibrator)

Name of this MetaCyc pathway: NAD salvage pathway II (PNC IV cycle)
Classes: NAD Biosynthesis; NAD Metabolism; Cofactor, Prosthetic Group, Electron Carrier, and Vitamin Biosynthesis